2,6-dimethyl-4-(2'-nitrosophenyl)-3,5-pyridinedicarboxylic acid dimethyl ester
Rattus norvegicus, Comparative Toxicogenomics Database, MeSH C065818

Effects on cell and tissue processes:
- 2,6-dimethyl-4-(2'-nitrosophenyl)-3,5-pyridinedicarboxylic acid dimethyl ester results in decreased membrane lipid catabolic process, in Brain (PMID 9703206)
